MNXR161448: Phospholipid: diacylglycerol acyltransferase (16:1(9Z)/14:0/18:2(9Z,12Z))

Reaction: 1,2-Diacyl-sn-glycerol(16:1(9Z)/14:0) + Phosphatidylethanolamine(18:1(9Z)/18:2(9Z,12Z)) = Triacylglycerol (16:1(9Z)/14:0/18:2(9Z,12Z)) + 1-Oleoylglycerophosphoethanolamine (Delta 9)
Not balanced or not checked.
Compounds:
- 1,2-Diacyl-sn-glycerol(16:1(9Z)/14:0) (MNXM1091519; biggM:12dgr1619Z140)
- Phosphatidylethanolamine(18:1(9Z)/18:2(9Z,12Z)) (MNXM1093879; biggM:pe1819Z182n6)
- Triacylglycerol (16:1(9Z)/14:0/18:2(9Z,12Z)) (MNXM1094188; biggM:tag1619Z140182n6)
- 1-Oleoylglycerophosphoethanolamine (Delta 9) (MNXM9584; biggM:peole_hs), C23H46NO7P, charge 0, SMILES CCCCCCCC/C=C/CCCCCCCC(=O)OCC(O)COP(=O)(O)OCCN

The same reaction in each source database:
- BiGG PLDAGAT_HDE_MYRS_LNA_PE_14_c (Phospholipid: diacylglycerol acyltransferase (16:1(9Z)/14:0/18:2(9Z,12Z))): 1-Acyl-sn-glycero-3-phosphoethanolamine (n-C18:1) + Triacylglycerol (16:1(9Z)/14:0/18:2(9Z,12Z)) = 1,2-Diacyl-sn-glycerol(16:1(9Z)/14:0) + Phosphatidylethanolamine(18:1(9Z)/18:2(9Z,12Z))
